Category: FASTK mitochondrial RNA binding family
Organism: Homo sapiens
Source: HGNC, mainclass

Members (6):
- FASTK, FASTKD1, FASTKD2, FASTKD3, FASTKD5, TBRG4